HIP1: pathway-derived functional interactions
Reactome functional interaction network. Organism: Homo sapiens.

- HIP1 acts on [catalysis] CASP8.
- HIP1 is acted on by [expression control] NR3C1, TFAP2A.
- HIP1 is functionally linked, without direction, to [same complex, shared input] AAK1, ACTA1, ACTA2, ACTB, ACTBL2, ACTC1, ACTG1, ACTG2, ACTR2, ACTR3, ADRB2, AGFG1, AMPH, AP2A1, AP2A2, AP2B1, AP2M1, AP2S1, APOB, AREG, ARPC1A, ARPC2, ARPC3, ARPC4, ARPC5, ARRB1, ARRB2, AVP, AVPR2, BIN1, BTC, CBL, CD3D, CD3G, CD4, CFTR, CHRM2, CLTA, CLTB, CLTC, CLTCL1, CTTN, DAB2, DNAJC6, DNM2, DVL2, EGF, EGFR, EPGN, EPN1, EPN2, EPS15, EPS15L1, EREG, FNBP1, FNBP1L, FZD4, GAK, GAPVD1, GRB2, HBEGF, HGS, HIP1R, HSPA8, HTT, IFT57, IGF2R, IL7R, ITSN1, KIAA0319, LDLR, LDLRAP1, LRP2, M6PR, NECAP1, OCRL, PACSIN2, PICALM, RAB5A, REPS1, REPS2, RPS27A, SCARB2, SGIP1, SH3GL2, SH3KBP1, SLC18A3, SLC2A8, SNX9, STAM, STAM2, STON2, SYNJ1, SYNJ2, SYT1, SYT2, SYT9, TF, TFRC, TGFA, TGOLN2, TRIP10, UBA52, UBB, UBC, VAMP2, VAMP3, VAMP4, VAMP7, VAMP8, WASL, WNT5A.
- HIP1 is functionally linked, without direction, to [same complex] ARPC1B, ARPC5L.
- HIP1 is functionally linked, without direction, to [same reaction] AR.